carminate (cpd38881) in ModelSEED biochemistry

formula C22H19O13, charge -1; SMILES Cc1c(C(=O)[O-])c(O)cc2c1C(=O)c1c(O)c([C@@H]3O[C@H](CO)[C@@H](O)[C@H](O)[C@H]3O)c(O)c(O)c1C2=O; InChIKey DGQLVPJVXFOQEV-JNVSTXMASA-M

Synonyms: (1S)-1,5-anhydro-1-(7-carboxylato-1,4,6-trihydroxy-8-methyl-3-oxido-9,10-dioxo-9,10-dihydroanthracen-2-yl)-D-glucitol; carminic acid; carminic acid dianion; carminic acid(2-)

MetaCyc CPD-23439; ChEBI 149531

Formed in:
- UDP-glucose + kermesate <=> UDP + carminate (rxn55526)
Consumed in:
- O2 + carminate => H2O2 + 3'-dehydrocarminate (rxn59998)